Relations of Homo sapiens GSR in Recon X, through Pathway Commons
The pairs below are inferred automatically from reactions and complexes. Any citations are for those, not for the pair itself.

GSR catalyses a step that follows the step catalysed by GPX2 [PMID 807573, 923580, 947404, 2501828, 3457020, 4448168 and 13 more]; GPX4 [PMID 31912, 237878, 923580, 947404, 2501828, 4380255 and 22 more]; GSTK1 [PMID 31912, 237878, 4380255, 8244977, 8981046, 9380738 and 7 more]; GSTZ1 [PMID 31912, 237878, 4380255, 8244977, 8981046, 9380738 and 7 more]; HAGH [PMID 31912, 237878, 4380255, 8550579, 8981046, 9621574 and 3 more]; MECR [PMID 31912, 237878, 4380255, 8981046, 9621574, 9639574 and 4 more]; MGST1 [PMID 31912, 237878, 4380255, 8244977, 8981046, 9380738 and 7 more]; PECR [PMID 31912, 237878, 4380255, 8981046, 9621574, 9639574 and 4 more]; PRDX3 [PMID 31912, 237878, 4380255, 8981046, 9621574, 10708558 and 4 more]; RRM1 [PMID 2500149, 6841358, 7294831, 8143727, 15907797, 17530838 and 1 more]; RRM2 [PMID 2500149, 6841358, 7294831, 8143727, 15907797, 17530838 and 1 more]; RRM2B [PMID 2500149, 6841358, 7294831, 8143727, 15907797, 17530838 and 1 more].
GSR catalyses a step that precedes the step catalysed by ADH1A [PMID 4436331, 8460164, 10708558]; ADH1B [PMID 4436331, 8460164, 10708558]; ADH1C [PMID 4436331, 8460164, 10708558]; ADH4 [PMID 4436331, 8460164, 10708558]; ADH5 [PMID 4436331, 8460164, 10708558]; ADH6 [PMID 4436331, 8460164, 10708558]; ADH7 [PMID 4436331, 8460164, 10708558]; ESD [PMID 4436331, 8460164, 10708558]; GGT1 [PMID 10708558, 15469854]; GLO1 [PMID 923580, 947404, 1569062, 4448168, 7684374, 8449929 and 3 more]; GPX4 [PMID 31912, 237878, 923580, 947404, 1569062, 2501828 and 18 more]; GSTK1 [PMID 31912, 237878, 923580, 4380255, 4448168, 8244977 and 13 more]; GSTZ1 [PMID 31912, 237878, 923580, 947404, 1569062, 4380255 and 47 more]; MECR [PMID 31912, 237878, 4380255, 8981046, 9621574, 9639574 and 6 more]; MGST1 [PMID 31912, 237878, 923580, 947404, 1569062, 3372534 and 19 more]; NME1 [PMID 1968061, 3511062, 10708558]; NME1-NME2 [PMID 1968061, 3511062, 10708558]; NME2 [PMID 1968061, 3511062, 10708558]; NME3 [PMID 1968061, 3511062, 10708558]; NME4 [PMID 1968061, 3511062, 10708558]; NME5 [PMID 1968061, 3511062, 10708558]; NME6 [PMID 1968061, 3511062, 10708558]; NME7 [PMID 1968061, 3511062, 10708558]; PECR [PMID 31912, 237878, 4380255, 8981046, 9621574, 9639574 and 6 more]; PKLR [PMID 1968061, 3511062, 10708558].
GSR catalyses a step that precedes the step catalysed by PKM [PMID 1968061, 3511062, 10708558]; PRDX3 [PMID 31912, 237878, 4380255, 8981046, 9621574, 10781871 and 2 more]; RRM1 [PMID 2500149, 6841358, 7294831, 8143727, 15907797, 17530838 and 1 more]; RRM2 [PMID 2500149, 6841358, 7294831, 8143727, 15907797, 17530838 and 1 more]; RRM2B [PMID 2500149, 6841358, 7294831, 8143727, 15907797, 17530838 and 1 more]; SLC7A9 [PMID 10708558, 11076394, 11076396, 14579113].
GSR controls consumption of ferricytochrome b5 [PMID 2500149, 6841358, 7294831, 8143727]; ferrocytochrome b5 [PMID 2500149, 6841358, 7294831, 8143727]; glutathionate(1-) [PMID 31912, 237878, 4380255, 8981046, 9621574, 10781871 and 1 more]; glutathione disulfide(2-) [PMID 31912, 237878, 923580, 947404, 4380255, 4448168 and 8 more].
GSR controls production of ferricytochrome b5 [PMID 2500149, 6841358, 7294831, 8143727]; ferrocytochrome b5 [PMID 2500149, 6841358, 7294831, 8143727]; glutathionate(1-) [PMID 31912, 237878, 923580, 947404, 1569062, 4380255 and 8 more]; glutathione disulfide(2-) [PMID 31912, 237878, 4380255, 8981046, 9621574, 10781871 and 1 more].